Organism: Homo sapiens
Source: CORUM
Purification: molecular sieving
Reference: PMID 15316005

Subunits (2):
- TERF2 (telomeric repeat binding factor 2): Telomeric repeat-binding factor 2
- TERF2IP (TERF2 interacting protein): Telomeric repeat-binding factor 2-interacting protein 1

Complex: TRF2-Rap1 complex III
The TRF2 complex is primarily involved in telomere protection and contains the TRF2 interacting partner human (h)Rap1 as well as several factors involved in the DNA damage response.
Functions: DNA binding; nucleus; chromosome organization
